2-deoxy-ribonate (cpd34523) in ModelSEED biochemistry

formula C5H9O5, charge -1, mass 149.123; SMILES O=C([O-])C[C@H](O)[C@H](O)CO; InChIKey VBUWJOHKCBQXNU-IUYQGCFVSA-M

Synonyms: 2-deoxy-D-ribonate; 2-deoxy-D-ribonic acid; 2-deoxy-ribonic acid; erythro-pentonic acid

MetaCyc CPD-16715

Formed in:
- H2O + 2-deoxy-ribono-1,5-lactone => H+ + 2-deoxy-ribonate (rxn59661)
Consumed in:
- NAD + 2-deoxy-ribonate <=> NADH + H+ + 2-deoxy-3-dehydro-D-ribonate (rxn60425)